Olfr704 (MGI:MGI:3030538)
Organism: Mus musculus
Type: Gene Ontology causal activity model

Annotated activities:
- Or2ag20 acts causally upstream of or within G protein-coupled receptor signaling pathway [PMID 14611657]
- Or2ag20 acts causally upstream of or within sensory perception of smell [PMID 14611657]
- Or2ag20 has olfactory receptor activity [PMID 14611657]
Other statements:
- Or2ag20 (located in membrane) [PMID 14611657]